Drug: Lyapolate sodium (USAN)
KEGG drug D04825
Also called: Sodium apolate (INN); Sodium polyethylenesulfonate (JAN); Peson (TN)

## Properties
- Formula: (C2H3O3S. Na)n

## Efficacy
- Anticoagulant

## Classification
- Anatomical Therapeutic Chemical (ATC) classification > C CARDIOVASCULAR SYSTEM > C05 VASOPROTECTIVES > C05B ANTIVARICOSE THERAPY > C05BA Heparins or heparinoids for topical use > C05BA02 Sodium apolate
- Classification of Japanese OTC drugs > Agents for integumentary system > 57 Analgesic, antipruritic, astringent, and anti-inflammatory remedies (incl. gel patches)
- Risk category of Japanese OTC drugs > Second-class OTC drugs > Inorganic and organic chemicals > Polyethylenesulfonate
- Rx-to-OTC switch list in Japan [br08314.html]

## Comment
- n = approximately 25
- ATC code: C05BA02

## Cross-references
- CAS: 25053-27-4
- PubChem: 47206611
- LigandBox: D04825
